Type: complex
Organism: Homo sapiens

Curated causal relations that act on it:
acetylcholine (small molecule) up-regulates the activity of [this complex] by chemical activation.
  Evidence (PMID 25460185; Homo sapiens, neuron): Neuronal nicotinic acetylcholine receptors (nAChRs) are a heterogeneous family of pentameric ligand-gated cation channels that are expressed throughout the brain and involved in a wide range of physiological and pathophysiological processes. The nAChR subtypes share a common basic structure, but their biophysical and pharmacological properties depend on their subunit composition, which is therefore central to understanding their function in the nervous system and discovering new subtype selective drugs.The variety of subtypes in the mammalian nervous system, is mainly due to the diversity of the possible combinations of the eleven neuronal subunits (all but α8) expressed in this animal class. nAChR subtypes can be divided into two main classes: 1) αBgtx-sensitive subtypes which can be homomeric or heteromeric, and are made up of the α7, α9 and α10 subunits; and 2) αBtgx-insensitive receptors, which are heteromeric combinations of α2–6 and β2–4 subunits that bind nicotine with high affinity but not αBgtx (Fig. 1B)

nicotine (small molecule) up-regulates the activity of [this complex] by chemical activation.
  Evidence (PMID 25460185; Homo sapiens, neuron): Neuronal nicotinic acetylcholine receptors (nAChRs) are a heterogeneous family of pentameric ligand-gated cation channels that are expressed throughout the brain and involved in a wide range of physiological and pathophysiological processes. The nAChR subtypes share a common basic structure, but their biophysical and pharmacological properties depend on their subunit composition, which is therefore central to understanding their function in the nervous system and discovering new subtype selective drugs.The variety of subtypes in the mammalian nervous system, is mainly due to the diversity of the possible combinations of the eleven neuronal subunits (all but α8) expressed in this animal class. nAChR subtypes can be divided into two main classes: 1) αBgtx-sensitive subtypes which can be homomeric or heteromeric, and are made up of the α7, α9 and α10 subunits; and 2) αBtgx-insensitive receptors, which are heteromeric combinations of α2–6 and β2–4 subunits that bind nicotine with high affinity but not αBgtx (Fig. 1B)

CHRNA3 (Neuronal acetylcholine receptor subunit alpha-3) is a component of [this complex].
  Evidence (PMID 25460185; Homo sapiens, neuron): Neuronal nicotinic acetylcholine receptors (nAChRs) are a heterogeneous family of pentameric ligand-gated cation channels that are expressed throughout the brain and involved in a wide range of physiological and pathophysiological processes. The nAChR subtypes share a common basic structure, but their biophysical and pharmacological properties depend on their subunit composition, which is therefore central to understanding their function in the nervous system and discovering new subtype selective drugs.The variety of subtypes in the mammalian nervous system, is mainly due to the diversity of the possible combinations of the eleven neuronal subunits (all but α8) expressed in this animal class. nAChR subtypes can be divided into two main classes: 1) αBgtx-sensitive subtypes which can be homomeric or heteromeric, and are made up of the α7, α9 and α10 subunits; and 2) αBtgx-insensitive receptors, which are heteromeric combinations of α2–6 and β2–4 subunits that bind nicotine with high affinity but not αBgtx (Fig. 1B)

CHRNA6 (Neuronal acetylcholine receptor subunit alpha-6) is a component of [this complex].
  Evidence (PMID 25460185; Homo sapiens, neuron): Neuronal nicotinic acetylcholine receptors (nAChRs) are a heterogeneous family of pentameric ligand-gated cation channels that are expressed throughout the brain and involved in a wide range of physiological and pathophysiological processes. The nAChR subtypes share a common basic structure, but their biophysical and pharmacological properties depend on their subunit composition, which is therefore central to understanding their function in the nervous system and discovering new subtype selective drugs.The variety of subtypes in the mammalian nervous system, is mainly due to the diversity of the possible combinations of the eleven neuronal subunits (all but α8) expressed in this animal class. nAChR subtypes can be divided into two main classes: 1) αBgtx-sensitive subtypes which can be homomeric or heteromeric, and are made up of the α7, α9 and α10 subunits; and 2) αBtgx-insensitive receptors, which are heteromeric combinations of α2–6 and β2–4 subunits that bind nicotine with high affinity but not αBgtx (Fig. 1B)

CHRNB4 (Neuronal acetylcholine receptor subunit beta-4) is a component of [this complex].
  Evidence (PMID 25460185; Homo sapiens, neuron): Neuronal nicotinic acetylcholine receptors (nAChRs) are a heterogeneous family of pentameric ligand-gated cation channels that are expressed throughout the brain and involved in a wide range of physiological and pathophysiological processes. The nAChR subtypes share a common basic structure, but their biophysical and pharmacological properties depend on their subunit composition, which is therefore central to understanding their function in the nervous system and discovering new subtype selective drugs.The variety of subtypes in the mammalian nervous system, is mainly due to the diversity of the possible combinations of the eleven neuronal subunits (all but α8) expressed in this animal class. nAChR subtypes can be divided into two main classes: 1) αBgtx-sensitive subtypes which can be homomeric or heteromeric, and are made up of the α7, α9 and α10 subunits; and 2) αBtgx-insensitive receptors, which are heteromeric combinations of α2–6 and β2–4 subunits that bind nicotine with high affinity but not αBgtx (Fig. 1B)

Regulated entity: Neuronal nicotinic acetylcholine receptor complex, alpha3-alpha6-beta4
Identifier: SIGNOR-C596
Members: CHRNB4, CHRNA3, CHRNA6